Lipoprotein biosynthesis (diacylglyceryl transfer) in Nitrobacter hamburgensis (strain DSM 10229 / NCIMB 13809 / X14)

Class: Protein modification

Member: Phosphatidylglycerol--prolipoprotein diacylglyceryl transferase, gene lgt (Nham_3095), UniProt Q1QIW5, EC 2.5.1.145
  L-cysteinyl-[prolipoprotein] + a 1,2-diacyl-sn-glycero-3-phospho-(1'-sn-glycerol) = an S-1,2-diacyl-sn-glyceryl-L-cysteinyl-[prolipoprotein] + sn-glycerol 1-phosphate + H(+) [RHEA:56712]
  Location: Cell inner membrane; Multi-pass membrane protein
  Function: Catalyzes the transfer of the diacylglyceryl group from phosphatidylglycerol to the sulfhydryl group of the N-terminal cysteine of a prolipoprotein, the first step in the formation of mature lipoproteins.
  Evidence for the pathway: by sequence model
